Candidate Homo sapiens genes, from OCR of the figure and alias matching: SNCA, BAD, PLG, LRRK2, GSK3B, NLRP3

Caption: ENOs and 14-3-3 in neurodegeneration. Glycolytic ENOs also have a role in degradation of Aβ, mediated by plasmin. 14-3-3 proteins can regulate aggregation of SNCA [,], as well as influence hyperphosphorylation of tau []. ROS, generated for instance by Aβ and NFT, can deteriorate mitochondria leading to release of cytochrome C and initiation of pro-apoptotic pathway. As the 14-3-3 proteins, SNCA can interact with PKC, ERK and P-Bad []. Free Bad can interact with Bcl-xL, which leads to the release of cytochrome C from mitochondria and the initiation of the pro-apoptotic pathway []. Red arrow, influenced by IL-18 [,].
Paper: The Role of Interleukin-18, Oxidative Stress and Metabolic Syndrome in Alzheimer’s Disease. Johanna O. Ojala, et al. J Clin Med. 2017 May;6(5):55. PMC5447946, F5
Pathway figure: ENOs and 14-3-3 in neurodegeneration
